Organism: Mycobacterium bovis (strain ATCC BAA-935 / AF2122/97)

Sub-pathway: 5-phospho-alpha-D-ribose 1-diphosphate from D-ribose 5-phosphate (route I)
Step 1 of 1: Ribose-phosphate pyrophosphokinase, gene prs (BQ2027_MB1045C), UniProt P65233, EC 2.7.6.1
  D-ribose 5-phosphate + ATP = 5-phospho-alpha-D-ribose 1-diphosphate + AMP + H(+) [RHEA:15609]
  Cofactors: Mg(2+)
  Location: Cytoplasm
  Function: Involved in the biosynthesis of the central metabolite phospho-alpha-D-ribosyl-1-pyrophosphate (PRPP) via the transfer of pyrophosphoryl group from ATP to 1-hydroxyl of ribose-5-phosphate (Rib-5-P).
  Evidence for the pathway: by sequence model

Pathway: 5-phospho-alpha-D-ribose 1-diphosphate biosynthesis (metabolic intermediate biosynthesis) in Mycobacterium bovis (strain ATCC BAA-935 / AF2122/97).
